EC 3.2.1.71: glucan endo-1,2-beta-glucosidase

Reaction catalysed:
- Random hydrolysis of (1->2)-glucosidic linkages in (1->2)-beta-D-glucans
Other names: endo-1,2-beta-glucanase
Class: Hydrolases (EC 3.-.-.-) > Glycosylases (EC 3.2.-.-) > Glycosidases, i.e. enzymes hydrolyzing O- and S-glycosyl compounds (EC 3.2.1.-)
